RHEA:82631: preandiloid B + A = preandiloid C + AH2

Left side:
- preandiloid B: CHEBI:232433; formula C25H32O5, charge 0; SMILES CC1=C2O[C@@]3(C)CC[C@H]4C(C)(C)C(=O)CC[C@]4(C)[C@@H]3C[C@]2(C)C2=C(C(=O)OC2)C1=O
- A [hydrogen acceptor]: CHEBI:13193; formula R, charge 0; SMILES *
Right side:
- preandiloid C: CHEBI:232434; formula C25H30O5, charge 0; SMILES CC1=C2O[C@@]3(C)CC[C@H]4C(C)(C)C(=O)C=C[C@]4(C)[C@@H]3C[C@]2(C)C2=C(C(=O)OC2)C1=O
- AH2 [hydrogen donor]: CHEBI:17499; formula H2R, charge 0; SMILES [H]*[H]
Reaction SMILES (left to right): [H][C@@]12C[C@]3(C)C4=C(C(=O)OC4)C(=O)C(C)=C3O[C@@]1(C)CC[C@@]1([H])C(C)(C)C(=O)CC[C@]21C.*>>[H][C@@]12C[C@]3(C)C4=C(C(=O)OC4)C(=O)C(C)=C3O[C@@]1(C)CC[C@@]1([H])C(C)(C)C(=O)C=C[C@]21C.[H]*[H]
Status: approved, chemically balanced.
Cross-references: MetaCyc RXN-16085

Literature: PMID:25216349
